Automatic matches of the figure's words to Homo sapiens gene names (unchecked): ARID1A, ARID1B, EZH2, SETDB1, DOT1L, PRMT5, TRRAP, CTNNB1, HDAC1, HDAC2, SIRT1, KDM4D, KDM1A
Automatic matches of the figure's words to Mus musculus gene names (unchecked): Arid1a, Arid1b, Ezh2, Setdb1, Dot1l, Prmt5, Trrap, ac, Ctnnb1, Hdac1, Hdac2, Sirt1, Kdm4d, Kdm1a

Caption: Overview of chromatin modifiers involved in β-catenin-dependent transcriptional regulation and their roles in the Wnt pathway. HATs (histone acetyltransferases, transferring acetyl groups to histones): CBP (CREB-binding protein)/p300, PCAF (p300/CBP-associated factor), TRRAP (Transformation/transcription domain-associated protein)/TIP60; HDACs (Histone deacetylase, removing acetyl groups from histones): HDAC1 (Histone deacetylase 1), HDAC2 (Histone deacetylase 2), SIRT1 (NAD-dependent deacetylase sirtuin-1); HMTs (Histone methyltransferases, transferring methyl groups to histones): MLL1 (Mixed-lineage leukemia 1 or Histone-lysine N-methyltransferase 2A), hSETD1A (human SET domain containing protein 1A), EZH2 (Enhancer of zeste 2 polycomb repressive complex 2 subunit), SET8 (SET domain-containing protein 8), SETDB1 (SET domain bifurcated 1), DOT1L (DOT1 like histone lysine methyltransferase), PRMT5 (Protein arginine N-methyltransferase 5); HDMs (Histone demethylases, removing methyl groups from histones): KDM3 (Lysine-specific demethylase 3), KDM3A (Lysine demethylase 3A), KDM4D (Lysine-specific demethylase 4D), KDM1A (Lysine demethylase 1A); SWI/SNF: BRG1 (Transcription activator BRG1), SNF5 (BRG1-associated factor 47), BAF57 (BRG1-associated factor 57), AGGF1 (Angiogenic factor with G patch and FHA domains 1), ARID1A (AT-rich interactive domain-containing protein 1A), ARID1B (AT-rich interactive domain-containing protein 1B).
Paper: Transcriptional Regulation of Wnt/β-Catenin Pathway in Colorectal Cancer. Jia Bian, et al. Cells. 2020 Sep;9(9):2125. PMC7564852, F5
Pathway figure: Chromatin modifiers involved in Beta-catenin-dependent transcriptional regulation and their roles in the Wnt pathway
